A biosynthetic gene cluster
Organism: Streptomyces sp.  (NCBI taxon 1931)
Biosynthetic class: NRPS, Type I
Locus: OL452059.1, positions 1-76824. Evidence linking the locus to the compound: Heterologous expression [doi:10.1038/s41467-022-32858-0]
Annotation: completeness complete, quality high, entry pending.

Genes, in cluster order
- UUG66779.1: Cmx1. predicted role: regulatory
- UUG66769.1: Cmx2
- UUG66763.1: Cmx3
- UUG66765.1: Cmx4. predicted role: biosynthetic, additional; domain order Thioesterase
- UUG66767.1: Cmx5. predicted role: regulatory
- UUG66746.1: Cmx6. predicted role: regulatory
- UUG66778.1: Cmx7
- UUG66774.1: Cmx8
- UUG66777.1: Cmx9. predicted role: biosynthetic, additional; domain order PP-binding
- UUG66749.1: Cmx10. predicted role: biosynthetic, additional; domain order PKS_KS(Iterative-KS)
- UUG66752.1: Cmx11. predicted role: biosynthetic; domain order PKS_KS(Iterative-KS)
- UUG66761.1: Cmx12. predicted role: biosynthetic, additional; domains ketoacyl-synt
- UUG66762.1: Cmx13. predicted role: biosynthetic, additional; domains Abhydrolase_6, PF00561
- UUG66758.1: Cmx14
- UUG66753.1: Cmx15. predicted role: biosynthetic, additional; domains t2fas, ketoacyl-synt
- UUG66776.1: Cmx16
- UUG66775.1: Cmx17. predicted role: biosynthetic, additional
- UUG66766.1: Cmx18. predicted role: biosynthetic, additional; domain order PKS_KR
- UUG66768.1: Cmx19
- UUG66780.1: Cmx20. predicted role: biosynthetic, additional
- UUG66745.1: Cmx21. predicted role: biosynthetic, additional; domains APH
- UUG66754.1: Cmx22
- UUG66744.1: Cmx23. predicted role: biosynthetic, additional; domain order Aminotran_1_2
- UUG66757.1: Cmx24
- UUG66750.1: Cmx25. predicted role: biosynthetic, additional; domains p450
- UUG66760.1: Cmx26. predicted role: transport
- UUG66764.1: Cmx27. predicted role: transport
- UUG66756.1: Cmx28. predicted role: other
- UUG66751.1: Cmx29. predicted role: biosynthetic, additional; domains p450
- UUG66743.1: Cmx30. predicted role: biosynthetic; domain order Cglyc - AMP-binding - PCP - Condensation_LCL - AMP-binding - PCP - Condensation_LCL - AMP-binding - PCP - Epimerization - TIGR01720
- UUG66742.1: Cmx31. predicted role: biosynthetic; domain order NRPS-COM_Nterm - Condensation_DCL - AMP-binding - PCP - Condensation_LCL - AMP-binding - PCP - Epimerization - TIGR01720 - Cglyc - AMP-binding - PCP - Thioesterase
- UUG66748.1: Cmx32. predicted role: biosynthetic, additional; domains p450
- UUG66771.1: Cmx33
- UUG66741.1: Cmx34. predicted role: biosynthetic; domain order Condensation_Starter - AMP-binding - PCP - Condensation_LCL - AMP-binding - PCP - Condensation_LCL - AMP-binding - PCP - Condensation_LCL - AMP-binding - PCP - Epimerization - TIGR01720
- UUG66773.1: Cmx35. predicted role: biosynthetic, additional
- UUG66770.1: Cmx36. predicted role: biosynthetic, additional
- UUG66755.1: Cmx37. predicted role: biosynthetic, additional; domain order PKS_ER
- UUG66747.1: Cmx38
- UUG66759.1: Cmx39. predicted role: biosynthetic, additional; domain order PKS_ER
- UUG66772.1: Cmx40. predicted role: regulatory

References: doi:10.1038/s41467-022-32858-0

This cluster makes Cinnamexin (MIBiG BGC0002879).

Compounds
- Cinnamexin: C62H81N11O21, 1315.5608 Da; class Depsipeptide; moieties cinnamoyl moiety; SMILES CC(C)CC1NC(=O)C2CCCN2C(=O)C(C(O)C(C)C)NC(=O)CNC(=O)C(C(C)O)NC(=O)C2NC(=O)C(NC(=O)/C=C/C3=CC(C(O)C(C)O)=CC=C3)C(C)OC(=O)C(CC(N)=O)NC(=O)C(NC(=O)C(O)NC1=O)C(O)C1=CC(=C(O)C=C1)OC1=CC=C2C=C1; structure evidence: NMR [doi:10.1038/s41467-022-32858-0]; database ids npatlas:NPA036419